chelidonine (Homo sapiens): relations recorded in Comparative Toxicogenomics Database

chelidonine is used to produce glutathione.
chelidonine reacts with ethanol.